Regulon: S15 regulon
Species: Shewanella sp MR-4
Database: RegPrecise 3
Biological process: Ribosome biogenesis
Regulator family: RF00114
Regulog: S15 - Shewanellaceae
Regulator type: RNA regulatory element
Size: 1 genes in 1 operons
Method: comparative genomics reconstruction; positions are relative to the first gene's start codon

Regulated operons:
- rpsO. Element: CCTCTGGCTGAGTTA... at -56 (score 95.8). Genes: rpsO (Shewmr4_1029): SSU ribosomal protein S15p (S13e).
